L-isoleucine biosynthesis in Paracidovorax citrulli (strain AAC00-1) (Acidovorax citrulli)

Class: Amino-acid biosynthesis

Sub-pathway: L-isoleucine from 2-oxobutanoate
Step 2 of 4: Ketol-acid reductoisomerase (NADP(+)), gene ilvC (Aave_3110), UniProt A1TRT6, EC 1.1.1.86
  (2R)-2,3-dihydroxy-3-methylbutanoate + NADP(+) = (2S)-2-acetolactate + NADPH + H(+) [RHEA:22068]
  (2R,3R)-2,3-dihydroxy-3-methylpentanoate + NADP(+) = (S)-2-ethyl-2-hydroxy-3-oxobutanoate + NADPH + H(+) [RHEA:13493]
  Cofactors: Mg(2+)
  Evidence for the pathway: by sequence model
Step 3 of 4: Dihydroxy-acid dehydratase, gene ilvD (Aave_1506), UniProt A1TMA7, EC 4.2.1.9
  (2R)-2,3-dihydroxy-3-methylbutanoate => 3-methyl-2-oxobutanoate + H2O [RHEA:24809]
  (2R,3R)-2,3-dihydroxy-3-methylpentanoate => (S)-3-methyl-2-oxopentanoate + H2O [RHEA:27694]
  Cofactors: [2Fe-2S] cluster, Mg(2+)
  Function: Functions in the biosynthesis of branched-chain amino acids. Catalyzes the dehydration of (2R,3R)-2,3-dihydroxy-3-methylpentanoate (2,3-dihydroxy-3-methylvalerate) into 2-oxo-3-methylpentanoate (2-oxo-3-methylvalerate) and of (2R)-2,3-dihydroxy-3-methylbutanoate (2,3-dihydroxyisovalerate) into 2-oxo-3-methylbutanoate (2-oxoisovalerate), the penultimate precursor to L-isoleucine and L-valine, respectively.
  Evidence for the pathway: by sequence model
